Category: Type IV collagen
Organism: Homo sapiens
Source: UniProt family, family

Members (6):
1. COL4A1, COL4A2, COL4A3, COL4A4, COL4A5, COL4A6